NDUFB10
Organism: Homo sapiens
Identifier: O96000
Protein name: NADH dehydrogenase [ubiquinone] 1 beta subcomplex subunit 10

Regulation collected from pathway and interaction resources:
1. Binding partners, no direction known: FAM9B [HuRI, IntAct; PMID 25416956, 32296183]

Intercellular roles and location: intracellular